Pathway: lipoteichoic acid biosynthesis
Organism: Bacillus cereus (strain 03BB102)

Class: Cell wall biogenesis

Member: D-alanine--D-alanyl carrier protein ligase, gene dltA (BCA_1426), UniProt C1EM80, EC 6.2.1.54
  holo-[D-alanyl-carrier protein] + D-alanine + ATP = D-alanyl-[D-alanyl-carrier protein] + AMP + diphosphate [RHEA:55132]
  Location: Cytoplasm
  Evidence for the pathway: by sequence model
Member: D-alanyl carrier protein, gene dltC (BCA_1424), UniProt C1EM78
  Location: Cytoplasm
  Function: Carrier protein involved in the D-alanylation of lipoteichoic acid (LTA). The loading of thioester-linked D-alanine onto DltC is catalyzed by D-alanine--D-alanyl carrier protein ligase DltA. The DltC-carried D-alanyl group is further transferred to cell membrane phosphatidylglycerol (PG) by forming an ester bond, probably catalyzed by DltD. D-alanylation of LTA plays an important role in modulating the properties of the cell wall in Gram-positive bacteria, influencing the net charge of the cell wall.
  Evidence for the pathway: by sequence model
